Mitochondrial ATP production, decreased leads to Decrease, Cardiac contractility
Key event relationship 2823, AOP-Wiki
Upstream event: Mitochondrial ATP production, decreased
Downstream event: Decrease, Cardiac contractility

Part of:
- Mitochondrial complexes inhibition leading to heart failure via decreased ATP production (AOP 480)